MNXR164856: reaction in the MetaNetX namespace

Reaction: CO2 + (4R,5R)-5-hydroxy-4-methyl-3-methylidenehexanoyl-[PedI polyketide synthase] = H(+) + (2E)-3-[(2R,3R)-3-hydroxybutan-2-yl]pent-2-enedioyl-[PedI polyketide synthase]
Mass and charge balanced.
EC numbers: 4.1.1.ai

The same reaction in each source database:
- MetaCyc RXN-20495: (2E)-3-[(2R,3R)-3-hydroxybutan-2-yl]pent-2-enedioyl-[PedI polyketide synthase] + H+ => (4R,5R)-5-hydroxy-4-methyl-3-methylidenehexanoyl-[PedI polyketide synthase] + CO2
